5-HETE (cpd02918) in ModelSEED biochemistry

formula C20H31O3, charge -1, mass 319.0; SMILES CCCCC/C=C\C/C=C\C/C=C\C=C\[C@@H](O)CCCC(=O)[O-]; InChIKey KGIJOOYOSFUGPC-JGKLHWIESA-M

Synonyms: (5S)-hydroxyarachidonate; (5S)-hydroxy-(6E,8Z,11Z,14Z)-eicosatetraenoate; (5S,6E,8Z,11Z,14Z)-5-hydroxyeicosa-6,8,11,14-tetraenoate; (5S,6E,8Z,11Z,14Z)-5-hydroxyicosa-6,8,11,14-tetraenoate; (6E,8Z,11Z,14Z)-(5S)-5-Hydroxyicosa-6,8,11,14-tetraenoic acid; 5(S)-HETE; 5-Hydroxyeicosatetraenoate; 5S-hydroxy-(6E,8Z,11Z,14Z)-eicosatetraenoate

KEGG C04805; MetaCyc CPD-22250; ChEBI 90632

Formed in:
- 2 GSH + 5(S)-HPETE => H2O + Oxidized glutathione + 5-HETE (rxn04840, EC 1.11.1.9)
Consumed in:
- O2 + 2 H+ + 5-HETE + Donor-H2 <=> H2O + Sulfur-Acceptors + (5S,11R)-dihydroxy-(6E,8Z,12E,14Z)-eicosatetraenoate (rxn52692)
- O2 + 2 H+ + 5-HETE + Donor-H2 <=> H2O + Sulfur-Acceptors + (5S,15S)-dihydroxy-(6E,8Z,11Z,13E)-eicosatetraenoate (rxn52693)
- O2 + 2 H+ + 5-HETE + Donor-H2 <=> H2O + Sulfur-Acceptors + (5S,15R)-dihydroxy-(6E,8Z,11Z,13E)-eicosatetraenoate (rxn52694)
- O2 + 5-HETE => (5S)-hydroxy-(15S)-hydroperoxy-(6E,8Z,11Z,13E)-eicosatetraenoate (rxn53542)
- O2 + 5-HETE + Donor-H2 <=> H2O + Acceptor + (5S,15S)-dihydroxy-(6E,8Z,11Z,13E)-eicosatetraenoate (rxn58266)
- H2O + 5-HETE => 2 GSH + (6E,8Z,11Z,14Z)-(5s)-5-hydroperoxycosa-6,8,11,14-tetraenoate (rxn60141)
- NADP + 5-HETE <=> NADPH + H+ + 5-OxoETE (rxn60368)